SELENOW (Homo sapiens): relations recorded in Comparative Toxicogenomics Database
Pathway Commons computed the links between genes from records about chemicals. Many just mean that two genes share a chemical or a treatment in the cited papers.

SELENOW has its expression controlled by INS [PMID 28628672]; NOG [PMID 27188386].
SELENOW is affected by 3-isobutyl-1-methyl-7H-xanthine [PMID 28628672]; 4,4'-sulfonyldiphenol [PMID 28628672]; Arsenic [PMID 25304211, 32525701]; S-butyl-DL-homocysteine (S,R)-sulfoximine [PMID 15823556]; Selenium [PMID 15670848, 15823556, 16170372, 19234057, 28810182, 35830335]; Vitamin E [PMID 19244175]; Zinc deficiency [PMID 18593933]; acrylamide [PMID 32763439]; aflatoxin B1 [PMID 20106945, 30157460]; aldehyde [PMID 25014914]; all-trans-retinoic acid [PMID 17218384, 23724009]; aristolochic acid A [PMID 33212167]; atrazine [PMID 22378314]; bisphenol A [PMID 28628672]; bisphenol F [PMID 28628672]; boron molecular entity [PMID 30684454]; butanal [PMID 26079696]; cadmium atom [PMID 24376830]; cisplatin [PMID 27594783]; dexamethasone [PMID 28628672]; disodium selenite [PMID 18514395, 19387567, 24383545]; dorsomorphin [PMID 27188386]; doxorubicin [PMID 29803840]; glutathione [PMID 15823556]; hydralazine [PMID 17183730].
SELENOW is affected by indometacin [PMID 28628672]; lead(0) [PMID 28903495]; menadione [PMID 20044591]; mercury dibromide [PMID 26272509, 27188386]; mercury dichloride [PMID 27188386]; methylmercury chloride [PMID 23179753, 27188386]; methylmercury compound [PMID 15823556]; motexafin gadolinium [PMID 16357179]; p-chloromercuribenzoic acid [PMID 26272509, 27188386]; pentanal [PMID 26079696]; phenylmercury acetate [PMID 26272509, 27188386]; piroxicam [PMID 21858171]; propanal [PMID 26079696]; selenomethylselenocysteine [PMID 18514395]; sodium arsenite [PMID 20371982, 25493608]; sunitinib [PMID 31533062]; temozolomide [PMID 31758290]; triclosan [PMID 30510588]; tunicamycin [PMID 29453283]; valproic acid [PMID 17183730, 23179753, 23665938, 25979313, 26272509, 27188386]; vorinostat [PMID 27188386]; zinc acetate [PMID 16357179].